An enzyme class
Reactions measured:
- Dihydrolipoamide + Succinyl-CoA <-> Coenzyme A + S-Succinyldihydrolipoamide
- Dihydrolipoamide + Glutaryl-CoA <-> Coenzyme A + S-Glutaryldihydrolipoamide

EC 2.3.1.61, dihydrolipoyllysine-residue succinyltransferase (SABIO-RK enzyme)
Other names: succinyl-CoA:enzyme-N6-(dihydrolipoyl)lysine S-succinyltransferase; dihydrolipoamide S-succinyltransferase; dihydrolipoamide succinyltransferase; dihydrolipoic transsuccinylase; dihydrolipolyl transsuccinylase; dihydrolipoyl transsuccinylase; lipoate succinyltransferase (Escherichia coli); lipoic transsuccinylase; lipoyl transsuccinylase; succinyl-CoA:dihydrolipoamide S-succinyltransferase; succinyl-CoA:dihydrolipoate S-succinyltransferase; enzyme-dihydrolipoyllysine:succinyl-CoA S-succinyltransferase
Class: Transferases > Acyltransferases > Acyltransferases